5-phospho-alpha-D-ribose 1-diphosphate:nicotinate ligase (ADP, diphosphate-forming)
KEGG reaction R01724

## Equation
Nicotinate D-ribonucleotide + Diphosphate + ADP + Orthophosphate <=> Nicotinate + 5-Phospho-alpha-D-ribose 1-diphosphate + ATP + H2O + H+

## Compounds
H2O (C00001, H2O)
ATP (C00002, C10H16N5O13P3)
ADP (C00008, C10H15N5O10P2)
Orthophosphate (C00009, H3PO4)
Diphosphate (C00013, H4P2O7)
H+ (C00080, H)
5-Phospho-alpha-D-ribose 1-diphosphate (C00119, C5H13O14P3)
Nicotinate (C00253, C6H5NO2)
Nicotinate D-ribonucleotide (C01185, C11H15NO9P)

## Substrate-product pairs
ATP / ADP (RC00002)
Nicotinate / Nicotinate D-ribonucleotide (RC00033)

## Pathways
Nicotinate and nicotinamide metabolism (map00760)
Metabolic pathways (map01100)
Biosynthesis of cofactors (map01240)

## Enzymes
nicotinate phosphoribosyltransferase (EC 6.3.4.21)

## Orthologs
nicotinate phosphoribosyltransferase (pncB, NAPRT1, K00763): human NAPRT; budding yeast NPT1; Arabidopsis NAPRT2, NAPRT1; E. coli pncB

## Cross-references
RHEA: 36166
